Reactions with no subsystem in Saccharomyces cerevisiae (part 5 of 6)
Subsystem of Heavner2012 - Metabolic Network of S.cerevisiae (BioModels MODEL1209060000), a genome-scale metabolic model of Saccharomyces cerevisiae. It holds 1041 reactions and 693 genes.

716. IPS phospholipase C
   H2O + inositol-P-ceramide B' (C24) <-> 1D-myo-inositol 1-phosphate + ceramide-2' (C24)  (endoplasmic reticulum)
   Genes: ISC1

717. IPS phospholipase C
   H2O + inositol-P-ceramide B' (C26) <-> 1D-myo-inositol 1-phosphate + ceramide-2' (C26)  (endoplasmic reticulum)
   Genes: ISC1

718. IPS phospholipase C
   H2O + inositol-P-ceramide B (C24) <-> 1D-myo-inositol 1-phosphate + ceramide-2 (C24)  (endoplasmic reticulum)
   Genes: ISC1

719. IPS phospholipase C
   H2O + inositol-P-ceramide B (C26) <-> 1D-myo-inositol 1-phosphate + ceramide-2 (C26)  (endoplasmic reticulum)
   Genes: ISC1

720. IPS phospholipase C
   H2O + inositol-P-ceramide C (C24) <-> 1D-myo-inositol 1-phosphate + ceramide-3 (C24)  (endoplasmic reticulum)
   Genes: ISC1

721. IPS phospholipase C
   H2O + inositol-P-ceramide C (C26) <-> 1D-myo-inositol 1-phosphate + ceramide-3 (C26)  (endoplasmic reticulum)
   Genes: ISC1

722. IPS phospholipase C
   H2O + inositol-P-ceramide D (C26) <-> 1D-myo-inositol 1-phosphate + ceramide-4 (C26)  (endoplasmic reticulum)
   Genes: ISC1

723. ceramide-4 synthase (26C)
   ceramide-3 (C26) + H+ + NADPH + oxygen <-> ceramide-4 (C26) + H2O + NADP(+)  (endoplasmic reticulum)
   Genes: SCS7

724. IPS phospholipase C
   H2O + mannosylinositol phosphorylceramide D (C26) <-> ceramide-4 (C26) + mannose-1D-myo-inositol 1-phosphate  (endoplasmic reticulum)
   Genes: ISC1

725. IPS phospholipase C
   H2O + inositol phosphomannosylinositol phosphoceramide D (C26) <-> ceramide-4 (C26) + mannose-(1D-myo-inositol 1-phosphate)2  (endoplasmic reticulum)
   Genes: ISC1

726. IPS phospholipase C
   H2O + inositol phosphomannosylinositol phosphoceramide A (C24) <-> ceramide-1 (C24) + mannose-(1D-myo-inositol 1-phosphate)2  (endoplasmic reticulum)
   Genes: ISC1

727. ceramide-1 hydroxylase (24C)
   ceramide-1 (C24) + H+ + NADPH + oxygen <-> ceramide-2' (C24) + H2O + NADP(+)  (endoplasmic reticulum)
   Genes: SCS7

728. IPS phospholipase C
   H2O + mannosylinositol phosphorylceramide B' (C24) <-> ceramide-2' (C24) + mannose-1D-myo-inositol 1-phosphate  (endoplasmic reticulum)
   Genes: ISC1

729. IPS phospholipase C
   H2O + inositol phosphomannosylinositol phosphoceramide B' (C24) <-> ceramide-2' (C24) + mannose-(1D-myo-inositol 1-phosphate)2  (endoplasmic reticulum)
   Genes: ISC1

730. IPS phospholipase C
   H2O + inositol phosphomannosylinositol phosphoceramide A (C26) <-> ceramide-1 (C26) + mannose-(1D-myo-inositol 1-phosphate)2  (endoplasmic reticulum)
   Genes: ISC1

731. ceramide-1 hydroxylase (26C)
   ceramide-1 (C26) + H+ + NADPH + oxygen <-> ceramide-2 (C26) + H2O + NADP(+)  (endoplasmic reticulum)
   Genes: SUR2

732. ceramide-2 synthase (26C)
   hexacosanoyl-CoA + phytosphingosine <-> ceramide-2 (C26) + CoA + H+  (endoplasmic reticulum)
   Genes: (LAG1 and LIP1) or (LAC1 and LIP1)

733. ceramide-3 synthase (26C)
   ceramide-2 (C26) + H+ + NADPH + oxygen <-> ceramide-3 (C26) + H2O + NADP(+)  (endoplasmic reticulum)
   Genes: SCS7

734. IPS phospholipase C
   H2O + mannosylinositol phosphorylceramide C (C26) <-> ceramide-3 (C26) + mannose-1D-myo-inositol 1-phosphate  (endoplasmic reticulum)
   Genes: ISC1

735. IPS phospholipase C
   H2O + inositol phosphomannosylinositol phosphoceramide C (C26) <-> ceramide-3 (C26) + mannose-(1D-myo-inositol 1-phosphate)2  (endoplasmic reticulum)
   Genes: ISC1

736. IPS phospholipase C
   H2O + inositol phosphomannosylinositol phosphoceramide B' (C26) <-> ceramide-2' (C26) + mannose-(1D-myo-inositol 1-phosphate)2  (endoplasmic reticulum)
   Genes: ISC1

737. ceramide-1 hydroxylase (26C)
   ceramide-1 (C26) + H+ + NADPH + oxygen <-> ceramide-2' (C26) + H2O + NADP(+)  (endoplasmic reticulum)
   Genes: SCS7

738. IPS phospholipase C
   H2O + mannosylinositol phosphorylceramide B' (C26) <-> ceramide-2' (C26) + mannose-1D-myo-inositol 1-phosphate  (endoplasmic reticulum)
   Genes: ISC1

739. IPS phospholipase C
   H2O + mannosylinositol phosphorylceramide A (C24) <-> ceramide-1 (C24) + mannose-1D-myo-inositol 1-phosphate  (endoplasmic reticulum)
   Genes: ISC1

740. ceramide-1 synthase (24C)
   sphinganine + tetracosanoyl-CoA <-> ceramide-1 (C24) + CoA + H+  (endoplasmic reticulum)
   Genes: (LAG1 and LIP1) or (LAC1 and LIP1)

741. dihydroceramidase
   lignoceric acid + sphinganine <-> ceramide-1 (C24)  (endoplasmic reticulum)
   Genes: YDC1

742. IPS phospholipase C
   H2O + mannosylinositol phosphorylceramide A (C26) <-> ceramide-1 (C26) + mannose-1D-myo-inositol 1-phosphate  (endoplasmic reticulum)
   Genes: ISC1

743. ceramide-1 synthase (26C)
   hexacosanoyl-CoA + sphinganine <-> ceramide-1 (C26) + CoA + H+  (endoplasmic reticulum)
   Genes: (LAG1 and LIP1) or (LAC1 and LIP1)

744. dihydroceramidase
   cerotic acid + sphinganine <-> ceramide-1 (C26)  (endoplasmic reticulum)
   Genes: YDC1

745. IPS phospholipase C
   H2O + mannosylinositol phosphorylceramide B (C24) <-> ceramide-2 (C24) + mannose-1D-myo-inositol 1-phosphate  (endoplasmic reticulum)
   Genes: ISC1

746. dihydroceramidase
   ceramide-2 (C24) <-> lignoceric acid + phytosphingosine  (endoplasmic reticulum)
   Genes: YDC1

747. phytoceramidase
   lignoceric acid + phytosphingosine <-> ceramide-2 (C24)  (endoplasmic reticulum)
   Genes: YPC1

748. IPS phospholipase C
   H2O + inositol phosphomannosylinositol phosphoceramide B (C24) <-> ceramide-2 (C24) + mannose-(1D-myo-inositol 1-phosphate)2  (endoplasmic reticulum)
   Genes: ISC1

749. IPS phospholipase C
   H2O + inositol phosphomannosylinositol phosphoceramide B (C26) <-> ceramide-2 (C26) + mannose-(1D-myo-inositol 1-phosphate)2  (endoplasmic reticulum)
   Genes: ISC1

750. dihydroceramidase
   ceramide-2 (C26) <-> cerotic acid + phytosphingosine  (endoplasmic reticulum)
   Genes: YDC1

751. phytoceramidase
   cerotic acid + phytosphingosine <-> ceramide-2 (C26)  (endoplasmic reticulum)
   Genes: YPC1

752. IPS phospholipase C
   H2O + mannosylinositol phosphorylceramide B (C26) <-> ceramide-2 (C26) + mannose-1D-myo-inositol 1-phosphate  (endoplasmic reticulum)
   Genes: ISC1

753. IPS phospholipase C
   H2O + mannosylinositol phosphorylceramide C (C24) <-> ceramide-3 (C24) + mannose-1D-myo-inositol 1-phosphate  (endoplasmic reticulum)
   Genes: ISC1

754. IPS phospholipase C
   H2O + inositol phosphomannosylinositol phosphoceramide C (C24) <-> ceramide-3 (C24) + mannose-(1D-myo-inositol 1-phosphate)2  (endoplasmic reticulum)
   Genes: ISC1

755. phytosphingosine synthesis
   H+ + NADPH + oxygen + sphinganine <-> H2O + NADP(+) + phytosphingosine  (endoplasmic reticulum)
   Genes: SUR2

756. microsomal beta-keto-reductase
   3-oxoicosanoyl-CoA + H+ + NADPH <-> 3-hydroxyicosanoyl-CoA + NADP(+)  (endoplasmic reticulum)
   Genes: IFA38

757. microsomal beta-keto-reductase
   3-oxodocosanoyl-CoA + H+ + NADPH <-> 3-hydroxydocosanoyl-CoA + NADP(+)  (endoplasmic reticulum)
   Genes: IFA38

758. microsomal beta-keto-reductase
   3-oxotetracosanoyl-CoA + H+ + NADPH <-> 3-hydroxytetracosanoyl-CoA + NADP(+)  (endoplasmic reticulum)
   Genes: IFA38

759. microsomal beta-keto-reductase
   (S)-3-hydroxyhexacosanoyl-CoA + NADP(+) <-> 3-oxohexacosanoyl-CoA + H+ + NADPH  (endoplasmic reticulum)
   Genes: IFA38

760. microsomal beta-keto-reductase
   (S)-3-hydroxypalmitoyl-CoA + NADP(+) <-> 3-oxopalmitoyl-CoA + H+ + NADPH  (endoplasmic reticulum)
   Genes: IFA38

761. microsomal beta-keto-reductase
   3-hydroxyoctadecanoyl-CoA + NADP(+) <-> 3-oxooctadecanoyl-CoA + H+ + NADPH  (endoplasmic reticulum)
   Genes: IFA38

762. microsomal beta-keto-reductase
   (S)-3-hydroxytetradecanoyl-CoA + NADP(+) <-> 3-oxotetradecanoyl-CoA + H+ + NADPH  (endoplasmic reticulum)
   Genes: IFA38

763. squalene epoxidase (NADP)
   H+ + NADPH + oxygen + squalene <-> (S)-2,3-epoxysqualene + H2O + NADP(+)  (endoplasmic reticulum)
   Genes: ERG1 and NCP1

764. squalene epoxidase (NAD)
   H+ + NADH + oxygen + squalene <-> (S)-2,3-epoxysqualene + H2O + NAD  (endoplasmic reticulum)
   Genes: (ERG1 and CBR1 and CYB5) or (ERG1 and MCR1 and CYB5)

765. sphingoid base-phosphate phosphatase (phytosphingosine 1-phosphate)
   H2O + phytosphingosine 1-phosphate <-> phosphate + phytosphingosine  (endoplasmic reticulum)
   Genes: LCB3 or YSR3

766. sphingolipid long chain base kinase (phytosphingosine)
   ATP + phytosphingosine <-> ADP + H+ + phytosphingosine 1-phosphate  (endoplasmic reticulum)
   Genes: LCB5 or LCB4

767. Phytosphingosine phosphate lyase
   phytosphingosine 1-phosphate <-> 2-hydroxyhexadecanal + O-phosphoethanolamine  (endoplasmic reticulum)
   Genes: DPL1

768. sphinganine phosphate lyase
   sphinganine 1-phosphate <-> hexadecanal + O-phosphoethanolamine  (endoplasmic reticulum)
   Genes: DPL1

769. sphingoid base-phosphate phosphatase (sphinganine 1-phosphatase)
   H2O + sphinganine 1-phosphate <-> phosphate + sphinganine  (endoplasmic reticulum)
   Genes: LCB3 or YSR3

770. sphingolipid long chain base kinase (sphinganine)
   ATP + sphinganine <-> ADP + H+ + sphinganine 1-phosphate  (endoplasmic reticulum)
   Genes: LCB5 or LCB4

771. CAAX farnesyltransferase
   4-hydroxybenzoate + nonaprenyl diphosphate <-> diphosphate + 2 H+ + nonaprenyl 4-hydroxybenzoate  (cytoplasm)
   Genes: RAM1 and RAM2

772. catalase
   2 hydrogen peroxide <-> 2 H2O + oxygen  (cytoplasm)
   Genes: CTT1

773. catalase
   2 hydrogen peroxide <-> 2 H2O + oxygen  (peroxisome)
   Genes: CTA1

774. CDP-diacylglycerol synthase
   CTP + H+ + phosphatidate <-> CDP-diacylglycerol + diphosphate  (mitochondrion)
   Genes: CDS1

775. cardiolipin synthase
   CDP-diacylglycerol + phosphatidylglycerol <-> cardiolipin + CMP  (mitochondrion)
   Genes: CRD1

776. phosphatidylglycerolphosphate synthase
   3-(3-sn-phosphatidyl)-sn-glycerol 1-phosphate + CMP <-> CDP-diacylglycerol + glycerol 3-phosphate  (mitochondrion)
   Genes: PGS1

777. phosphatidylinositol synthase
   CDP-diacylglycerol + myo-inositol <-> 1-phosphatidyl-1D-myo-inositol + CMP + 2 H+  (mitochondrion)
   Genes: PIS1

778. phosphatidylinositol phosphate phosphatase
   1-phosphatidyl-1D-myo-inositol 3-phosphate + H2O <-> 1-phosphatidyl-1D-myo-inositol + 2 H+ + phosphate  (mitochondrion)
   Genes: SAC1

779. phosphatidylinositol phosphate phosphatase
   1-phosphatidyl-1D-myo-inositol 4-phosphate + H2O <-> 1-phosphatidyl-1D-myo-inositol + 2 H+ + phosphate  (mitochondrion)
   Genes: SAC1

780. glycerol-3-phosphate dehydrogenase (fad)
   FAD + glycerol 3-phosphate <-> dihydroxyacetone phosphate + FADH2  (mitochondrion)
   Genes: GUT2

781. glycerol-3-phosphate dehydrogenase (NAD)
   dihydroxyacetone phosphate + H+ + NADH <-> glycerol 3-phosphate + NAD  (mitochondrion)
   Genes: GPD2

782. phosphatidyl glycerol phospholipase C
   H2O + phosphatidylglycerol <-> diglyceride + glycerol 3-phosphate  (mitochondrion)
   Genes: PGC1

783. cholinephosphotransferase
   1,2-dioleoylglycerol + CDP-choline <-> 1,2-dioleoyl-sn-glycero-3-phosphocholine + CMP  (endoplasmic reticulum)
   Genes: CPT1

784. cis-prenyltransferase step 01
   farnesyl diphosphate + isopentenyl diphosphate <-> diphosphate + geranylgeranyl diphosphate  (lipid particle)
   Genes: RER2 or SRT1

785. cis-prenyltransferase step 02
   geranylgeranyl diphosphate + isopentenyl diphosphate <-> diphosphate + 3 H+ + pentaprenyl diphosphate  (lipid particle)
   Genes: RER2 or SRT1

786. cis-prenyltransferase step 03
   isopentenyl diphosphate + pentaprenyl diphosphate <-> diphosphate + hexaprenyl diphosphate  (lipid particle)
   Genes: RER2 or SRT1

787. cis-prenyltransferase step 04
   3 H+ + hexaprenyl diphosphate + isopentenyl diphosphate <-> diphosphate + heptaprenyl diphosphate  (lipid particle)
   Genes: RER2 or SRT1

788. cis-prenyltransferase step 05
   heptaprenyl diphosphate + isopentenyl diphosphate <-> diphosphate + octaprenyl diphosphate  (lipid particle)
   Genes: RER2 or SRT1

789. cis-prenyltransferase step 06
   isopentenyl diphosphate + octaprenyl diphosphate <-> diphosphate + nonaprenyl diphosphate  (lipid particle)
   Genes: RER2 or SRT1

790. cis-prenyltransferase step 07
   isopentenyl diphosphate + nonaprenyl diphosphate <-> decaprenyl diphosphate + diphosphate  (lipid particle)
   Genes: RER2 or SRT1

791. cis-prenyltransferase step 08
   decaprenyl diphosphate + isopentenyl diphosphate <-> diphosphate + undecaprenyl diphosphate  (lipid particle)
   Genes: RER2 or SRT1

792. cis-prenyltransferase step 09
   isopentenyl diphosphate + undecaprenyl diphosphate <-> diphosphate + dodecaprenyl diphosphate  (lipid particle)
   Genes: RER2 or SRT1

793. cis-prenyltransferase step 10
   dodecaprenyl diphosphate + isopentenyl diphosphate <-> diphosphate + tridecaprenyl diphosphate  (lipid particle)
   Genes: RER2 or SRT1

794. cis-prenyltransferase step 11
   isopentenyl diphosphate + tridecaprenyl diphosphate <-> diphosphate + tetradecaprenyl diphosphate  (lipid particle)
   Genes: RER2 or SRT1

795. cis-prenyltransferase step 12
   isopentenyl diphosphate + tetradecaprenyl diphosphate <-> diphosphate + pentadecaprenyl diphosphate  (lipid particle)
   Genes: RER2 or SRT1

796. cis-prenyltransferase step 13
   isopentenyl diphosphate + pentadecaprenyl diphosphate <-> diphosphate + hexadecaprenyl diphosphate  (lipid particle)
   Genes: RER2 or SRT1

797. cis-prenyltransferase step 14
   hexadecaprenyl diphosphate + isopentenyl diphosphate <-> diphosphate + heptadecaprenyl diphosphate  (lipid particle)
   Genes: RER2 or SRT1

798. cis-prenyltransferase step 15
   heptadecaprenyl diphosphate + isopentenyl diphosphate <-> diphosphate + octadecaprenyl diphosphate  (lipid particle)
   Genes: RER2 or SRT1

799. cis-prenyltransferase step 16
   isopentenyl diphosphate + octadecaprenyl diphosphate <-> diphosphate + nonadecaprenyl diphosphate  (lipid particle)
   Genes: SRT1

800. cis-prenyltransferase step 17
   isopentenyl diphosphate + nonadecaprenyl diphosphate <-> diphosphate + icosaprenyl diphosphate  (lipid particle)
   Genes: SRT1

801. cis-prenyltransferase step 18
   icosaprenyl diphosphate + isopentenyl diphosphate <-> diphosphate + henicosaprenyl diphosphate  (lipid particle)
   Genes: SRT1

802. cis-prenyltransferase step 19
   henicosaprenyl diphosphate + isopentenyl diphosphate <-> diphosphate + docosaprenyl diphosphate  (lipid particle)
   Genes: SRT1

803. citrate to cis-aconitate(3-), cytoplasmic
   citrate(3-) <-> cis-aconitate(3-) + H2O  (cytoplasm)
   Genes: ACO1

804. spontaneous cis-aconitate(3-) to trans-aconitate
   cis-aconitate(3-) <-> trans-aconitate(3-)  (cytoplasm)
   Evidence: PMID 11329290

805. coumaroyl-CoA formation
   ATP + CoA + trans-4-coumarate <-> 4-coumaroyl-CoA + AMP + diphosphate  (mitochondrion)
   Evidence: PMID 11583838

806. deoxyadenosine deaminase
   2'-deoxyadenosine + H+ + H2O <-> 2'-deoxyinosine + ammonium  (cytoplasm)
   Genes: AAH1

807. deoxycytidine deaminase
   deoxycytidine + H+ + H2O <-> 2'-deoxyuridine + ammonium  (cytoplasm)
   Genes: CDD1

808. deoxyribokinase
   2-deoxy-D-ribose + ATP <-> 2-deoxy-D-ribose 5-phosphate + ADP + H+  (cytoplasm)
   Genes: RBK1

809. dephospho-CoA kinase
   3'-dephospho-CoA + ATP <-> ADP + CoA + H+  (mitochondrion)
   Genes: CAB5

810. diacylglycerol acyltransferase
   acyl-CoA + diglyceride <-> CoA + 4 H+ + triglyceride  (lipid particle)
   Genes: DGA1

811. diacylglycerol pyrophosphate phosphatase
   H2O + phosphatidate <-> diglyceride + 2 H+ + phosphate  (cytoplasm)
   Genes: DPP1

812. triacylglycerol lipase
   diglyceride + fatty acid <-> triglyceride  (cytoplasm)
   Genes: TGL2

813. dihydroneopterin aldolase
   7,8-dihydroneopterin <-> 2-amino-6-(hydroxymethyl)-7,8-dihydropteridin-4-ol + glycolaldehyde  (mitochondrion)
   Genes: FOL1

814. 2-amino-4-hydroxy-6-hydroxymethyldihydropteridine diphosphokinase
   2-amino-6-(hydroxymethyl)-7,8-dihydropteridin-4-ol + ATP <-> (2-amino-4-hydroxy-7,8-dihydropteridin-6-yl)methyl trihydrogen diphosphate + AMP + H+  (mitochondrion)
   Genes: FOL1

815. dihydropteroate synthase
   (2-amino-4-hydroxy-7,8-dihydropteridin-6-yl)methyl trihydrogen diphosphate + 4-aminobenzoate <-> 7,8-dihydropteroate + diphosphate  (mitochondrion)
   Genes: FOL1

816. dihydropteroate synthase
   2-amino-6-(hydroxymethyl)-7,8-dihydropteridin-4-ol + 4-aminobenzoate <-> 7,8-dihydropteroate + H2O  (mitochondrion)
   Genes: FOL1

817. dolichyl-phosphate-mannose--protein mannosyltransferase
   dolichyl D-mannosyl phosphate <-> dolichyl phosphate + H+ + mannan  (endoplasmic reticulum)
   Genes: PMT5 or PMT4 or PMT3 or (PMT2 and PMT1)

818. GPI-anchor assembly, step 5
   6-(alpha-D-glucosaminyl)-O-acyl-1-phosphatidyl-1D-myo-inositol + dolichyl D-mannosyl phosphate <-> 6-O-[alpha-D-mannosyl-(1->4)-alpha-D-glucosaminyl]-O-acyl-1-phosphatidyl-1D-myo-inositol + dolichyl phosphate  (endoplasmic reticulum)
   Genes: PBN1 and GPI14

819. GPI-anchor assembly, step 6
   6-O-[alpha-D-mannosyl-(1->4)-alpha-D-glucosaminyl]-O-acyl-1-phosphatidyl-1D-myo-inositol + phosphatidylethanolamine <-> 6-O-{2-O-[(2-aminoethyl)phosphoryl]-alpha-D-mannosyl-(1->4)-alpha-D-glucosaminyl}-O-acyl-1-phosphatidyl-1D-myo-inositol  (endoplasmic reticulum)
   Genes: MCD4

820. GPI-anchor assembly, step 7
   6-O-{2-O-[(2-aminoethyl)phosphoryl]-alpha-D-mannosyl-(1->4)-alpha-D-glucosaminyl}-O-acyl-1-phosphatidyl-1D-myo-inositol + dolichyl D-mannosyl phosphate <-> 6-O-{alpha-D-mannosyl-(1->6)-2-O-[(2-aminoethyl)phosphoryl]-alpha-D-mannosyl-(1->4)-alpha-D-glucosaminyl}-O-acyl-1-phosphatidyl-1D-myo-inositol + dolichyl phosphate  (endoplasmic reticulum)
   Genes: GPI18

821. GPI-anchor assembly, step 8
   6-O-{alpha-D-mannosyl-(1->6)-2-O-[(2-aminoethyl)phosphoryl]-alpha-D-mannosyl-(1->4)-alpha-D-glucosaminyl}-O-acyl-1-phosphatidyl-1D-myo-inositol + dolichyl D-mannosyl phosphate <-> 6-O-{alpha-D-mannosyl-(1->2)-alpha-D-mannosyl-(1->6)-2-O-[(2-aminoethyl)phosphoryl]-alpha-D-mannosyl-(1->4)-alpha-D-glucosaminyl}-O-acyl-1-phosphatidyl-1D-myo-inositol  (endoplasmic reticulum)
   Genes: GPI10

822. GPI-anchor assembly, step 9
   6-O-{alpha-D-mannosyl-(1->2)-alpha-D-mannosyl-(1->6)-2-O-[(2-aminoethyl)phosphoryl]-alpha-D-mannosyl-(1->4)-alpha-D-glucosaminyl}-O-acyl-1-phosphatidyl-1D-myo-inositol + phosphatidylethanolamine <-> 6-[6-(2-aminoethylphosphoryl)-alpha-mannosyl-(1->6)-2-(2-aminoethylphosphoryl)-alpha-mannosyl-(1->6)-alpha-2-(2-aminoethylphosphoryl)mannosyl-(1->4)-alpha-glucosaminyl]-O-acyl-1-phosphatidyl-1D-myo-inositol + diglyceride  (endoplasmic reticulum)
   Genes: GPI11 or GPI13

823. cholinephosphotransferase
   CDP-choline + diglyceride <-> CMP + phosphatidylcholine  (endoplasmic reticulum)
   Genes: CPT1

824. serine esterase
   2 H2O + phosphatidylcholine <-> 2 fatty acid + H+ + sn-glycero-3-phosphocholine  (endoplasmic reticulum)
   Genes: NTE1

825. endopolygalacturonase
   H2O + pectin <-> D-galacturonate  (extracellular)
   Genes: PGU1

826. enoyl-CoA hydratase
   3-hydroxyacyl-CoA <-> H2O + trans-2,3-didehydroacyl-CoA  (endoplasmic reticulum)
   Genes: PHS1

827. ethanolamine kinase
   ATP + ethanolamine <-> ADP + H+ + O-phosphoethanolamine  (cytoplasm)
   Genes: EKI1 or CKI1

828. exo-1,3-beta-glucan glucohydrase
   (1->3)-beta-D-glucan + H2O <-> D-glucose  (extracellular)
   Genes: EXG2 or BGL2 or EXG1 or DSE4 or SPR1

829. sucrose hydrolyzing enxyme
   H2O + sucrose <-> D-fructose + D-glucose  (extracellular)
   Genes: SUC2

830. farnesyltransferase to proteins with CAAX motif at C-terminus, where X={ser,cys,Met,ala}
   farnesyl diphosphate + protein with CAAX motif at C terminal, X={Ser,Cys,Met,Ala} <-> farnesylated protein with AAX motif at C terminal, X={Ser,Cys,Met,Ala}  (endoplasmic reticulum)
   Genes: RAM1 and RAM2

831. C-terminal processing of farnesylated proteins I
   farnesylated protein with AAX motif at C terminal, X={Ser,Cys,Met,Ala} <-> farnesylated protein with hydroxyl C-terminal  (endoplasmic reticulum)
   Genes: STE24

832. C-terminal processing of farnesylated proteins II
   farnesylated protein with hydroxyl C-terminal <-> farnesylated protein with methylated C-terminal  (endoplasmic reticulum)
   Genes: STE14

833. farnesyltransferase to proteins with CAAX motif at C-terminus, where X={ser,cys,Met,ala}
   farnesyl diphosphate + protein with CAAX motif at C terminal, X={Leu,Phe} <-> geranylgeranylated protein with AAX motif at C terminal, X={Leu,Phe}  (endoplasmic reticulum)
   Genes: CDC43 and RAM2

834. C-terminal processing of geranylgeranylated proteins I
   geranylgeranylated protein with AAX motif at C terminal, X={Leu,Phe} <-> geranylgeranylated protein with hydroxyl C-terminal  (endoplasmic reticulum)
   Genes: STE24

835. C-terminal processing of geranylgeranylated proteins II
   geranylgeranylated protein with hydroxyl C-terminal <-> geranylgeranylated protein with methylated C-terminal  (endoplasmic reticulum)
   Genes: STE14

836. fatty-acid--CoA ligase (n-C26:0)
   ATP + cerotate + CoA <-> AMP + diphosphate + hexacosanoyl-CoA  (peroxisome)
   Genes: FAT1

837. acyl-CoA oxidase (hexacanoyl-CoA)
   hexacosanoyl-CoA + oxygen <-> hydrogen peroxide + trans-hexacos-2-enoyl-CoA  (peroxisome)
   Genes: POX1

838. 3-hydroxyacyl-CoA dehydratase (3-hydroxyhexacosyl-CoA)
   H2O + trans-hexacos-2-enoyl-CoA <-> (S)-3-hydroxyhexacosanoyl-CoA  (peroxisome)
   Genes: FOX2

839. 3-hydroxyacyl-CoA dehydrogenase (3-oxohexacosyl-CoA)
   (S)-3-hydroxyhexacosanoyl-CoA + NAD <-> 3-oxohexacosanoyl-CoA + H+ + NADH  (peroxisome)
   Genes: FOX2

840. fatty-acid--CoA ligase (tetradecenoate)
   ATP + CoA + myristoleate <-> AMP + diphosphate + tetradecenoyl-CoA  (peroxisome)
   Genes: FAA2

841. galactokinase
   ATP + D-galactose <-> ADP + alpha-D-galactose 1-phosphate + H+  (cytoplasm)
   Genes: GAL1

842. galactose-1-phosphate uridylyltransferase
   alpha-D-galactose 1-phosphate + H+ + UTP <-> diphosphate + UDP-D-galactose  (cytoplasm)
   Genes: GAL7

843. UDPglucose 4-epimerase
   UDP-D-glucose <-> UDP-D-galactose  (cytoplasm)
   Genes: GAL10

844. UDPglucose--hexose-1-phosphate uridylyltransferase
   alpha-D-galactose 1-phosphate + UDP-D-glucose <-> D-glucose 1-phosphate + UDP-D-galactose  (cytoplasm)
   Genes: GAL7

845. glycogen phosphorylase
   glycogen + phosphate <-> D-glucose 1-phosphate  (cytoplasm)
   Genes: GPH1

846. UTP-glucose-1-phosphate uridylyltransferase
   D-glucose 1-phosphate + H+ + UTP <-> diphosphate + UDP-D-glucose  (cytoplasm)
   Genes: UGP1

847. glycogen (starch) synthase
   H2O + UDP-D-glucose <-> glycogen + H+ + UDP  (cytoplasm)
   Genes: (GSY1 and GLG2) or (GSY1 and GLG1) or (GLG2 and GSY2) or (GLG1 and GSY2)

848. UDP-glucose:ergosterol glucosyltransferase
   ergosterol + UDP-D-glucose <-> ergosterol 3-beta-D-glucoside + H+ + UDP  (cytoplasm)
   Genes: ATG26

849. glycerol-3-phosphate/dihydroxyacetone phosphate acyltransferase
   acyl-CoA + dihydroxyacetone phosphate <-> acylglycerone phosphate + CoA  (endoplasmic reticulum)
   Genes: SCT1 or GPT2

850. glycerol-3-phosphate/dihydroxyacetone phosphate acyltransferase
   acyl-CoA + dihydroxyacetone phosphate <-> acylglycerone phosphate + CoA  (lipid particle)
   Genes: GPT2

851. glycerol-3-phosphate/dihydroxyacetone phosphate acyltransferase
   acyl-CoA + glycerol 3-phosphate <-> 1-acyl-sn-glycerol 3-phosphate + CoA + 2 H+  (endoplasmic reticulum)
   Genes: SCT1 or GPT2

852. 1-acyl-sn-gylcerol-3-phosphate acyltransferase
   1-acyl-sn-glycerol 3-phosphate + acyl-CoA <-> CoA + 4 H+ + phosphatidate  (endoplasmic reticulum)
   Genes: ALE1

853. CDP-diacylglycerol synthase
   CTP + H+ + phosphatidate <-> CDP-diacylglycerol + diphosphate  (endoplasmic reticulum)
   Genes: CDS1

854. phosphatidylserine synthase
   CDP-diacylglycerol + L-serine <-> CMP + 2 H+ + phosphatidyl-L-serine  (endoplasmic reticulum)
   Genes: CHO1

855. glycerol-3-phosphate/dihydroxyacetone phosphate acyltransferase
   acyl-CoA + glycerol 3-phosphate <-> 1-acyl-sn-glycerol 3-phosphate + CoA + 2 H+  (lipid particle)
   Genes: GPT2

856. 1-acyl-sn-gylcerol-3-phosphate acyltransferase
   1-acyl-sn-glycerol 3-phosphate + acyl-CoA <-> CoA + 4 H+ + phosphatidate  (lipid particle)
   Genes: ELO2 or SLC1

857. GPI-anchor assembly, step 11, deacylation reaction as part of glycosylation
   glycan G13045 <-> glycan G13046  (endoplasmic reticulum)
   Genes: BST1

858. GPI-anchor assembly, step 2
   6-(N-acetyl-alpha-D-glucosaminyl)-1-phosphatidyl-1D-myo-inositol + H2O <-> 6-(alpha-D-glucosaminyl)-1-phosphatidyl-1D-myo-inositol + acetate + H+  (endoplasmic reticulum)
   Genes: GPI12

859. acylation of GPI inositol at 2 position, GPI-anchor assembly, step 3
   6-(alpha-D-glucosaminyl)-1-phosphatidyl-1D-myo-inositol + palmitoyl-CoA <-> 6-(alpha-D-glucosaminyl)-O-acyl-1-phosphatidyl-1D-myo-inositol + CoA  (endoplasmic reticulum)
   Genes: GWT1

860. hexokinase (D-mannose:ATP)
   ATP + D-mannose <-> ADP + D-mannose 6-phosphate + H+  (cytoplasm)
   Genes: HXK1 or HXK2

861. phosphomannomutase
   D-mannose 1-phosphate <-> D-mannose 6-phosphate  (cytoplasm)
   Genes: SEC53

862. histidyl-tRNA synthetase
   ATP + L-histidine + tRNA(His), mitchondrial <-> AMP + diphosphate + His-tRNA(His)  (mitochondrion)
   Genes: HTS1

863. hydrogen peroxide reductase (thioredoxin)
   hydrogen peroxide + TRX1 <-> 2 H2O + YLR043C disulphide  (peroxisome)
   Genes: (TRX2 and AHP1) or (TRX1 and AHP1)

864. hydroxyethylthiazole kinase
   5-(2-hydroxyethyl)-4-methylthiazole + ATP <-> 4-methyl-5-(2-phosphonooxyethyl)thiazole + ADP + H+  (cytoplasm)
   Genes: THI6

865. thiamine-phosphate diphosphorylase
   4-amino-2-methyl-5-diphosphomethylpyrimidine + 4-methyl-5-(2-phosphonooxyethyl)thiazole + H+ <-> diphosphate + TMP  (cytoplasm)
   Genes: THI6

866. hydroxymethylpyrimidine kinase (ATP)
   4-amino-5-hydroxymethyl-2-methylpyrimidine + ATP <-> 4-amino-2-methyl-5-phosphomethylpyrimidine + ADP + H+  (cytoplasm)
   Genes: THI20 or THI21 or THI22

867. phosphomethylpyrimidine kinase
   4-amino-2-methyl-5-phosphomethylpyrimidine + ATP <-> 4-amino-2-methyl-5-diphosphomethylpyrimidine + ADP  (cytoplasm)
   Genes: THI20 or THI21 or THI22

868. inorganic diphosphatase
   diphosphate + H2O <-> H+ + 2 phosphate  (cytoplasm)
   Genes: IPP1

869. inorganic diphosphatase
   diphosphate + H2O <-> H+ + 2 phosphate  (mitochondrion)
   Genes: PPA2

870. IPC synthase
   1-phosphatidyl-1D-myo-inositol + ceramide-2' (C24) <-> diglyceride + inositol-P-ceramide B' (C24)  (Golgi)
   Genes: KEI1 and AUR1

871. inositolphosphotransferase
   1-phosphatidyl-1D-myo-inositol + mannosylinositol phosphorylceramide A (C24) <-> diglyceride + inositol phosphomannosylinositol phosphoceramide A (C24)  (Golgi)
   Genes: IPT1